Alkaloid biosynthesis in Eschscholzia californica (California poppy)

Class: Alkaloid biosynthesis

Member: (S)-stylopine synthase 1, gene CYP719A2, UniProt Q50LH3, EC 1.14.19.64
  (S)-cheilanthifoline + reduced [NADPH--hemoprotein reductase] + O2 = (S)-stylopine + oxidized [NADPH--hemoprotein reductase] + 2 H2O + H(+) [RHEA:13773] PMID:17250743
  Cofactors: heme
  Location: Endoplasmic reticulum membrane; Single-pass membrane protein
  Function: Methylenedioxy bridge-forming cytochrome P450 involved in the biosynthesis of isoquinoline alkaloids. Converts (R,S)-cheilanthifoline to (S)-stylopine with a high substrate specificity. Catalyzes an oxidative reaction that does not incorporate oxygen into the product.
Member: Trifunctional (S)-stylopine synthase 2/(S)-nandinine synthase/(S)-canadine synthase, gene CYP719A3, UniProt Q50LH4, EC 1.14.19.64, 1.14.19.68, 1.14.19.73
  (S)-cheilanthifoline + reduced [NADPH--hemoprotein reductase] + O2 = (S)-stylopine + oxidized [NADPH--hemoprotein reductase] + 2 H2O + H(+) [RHEA:13773] PMID:17250743
  (S)-tetrahydrocolumbamine + reduced [NADPH--hemoprotein reductase] + O2 = (S)-canadine + oxidized [NADPH--hemoprotein reductase] + 2 H2O + H(+) [RHEA:21456] PMID:17250743
  (S)-scoulerine + reduced [NADPH--hemoprotein reductase] + O2 = (S)-nandinine + oxidized [NADPH--hemoprotein reductase] + 2 H2O + H(+) [RHEA:50364] PMID:17250743
  Cofactors: heme
  Location: Endoplasmic reticulum membrane; Single-pass membrane protein
Member: Cheilanthifoline synthase, gene CYP719A5, UniProt B5UAQ8, EC 1.14.19.65
  (S)-scoulerine + reduced [NADPH--hemoprotein reductase] + O2 = (S)-cheilanthifoline + oxidized [NADPH--hemoprotein reductase] + 2 H2O + H(+) [RHEA:20485] PMID:18854999
  Cofactors: heme
  Location: Endoplasmic reticulum membrane; Single-pass membrane protein
  Function: Methylenedioxy bridge-forming cytochrome P450 involved in the biosynthesis of isoquinoline alkaloids. Converts (S)-scoulerine into (R,S)-cheilanthifoline. Catalyzes an oxidative reaction that does not incorporate oxygen into the product.
Member: Protopine 6-monooxygenase, gene CYP82N2v2, UniProt F2Z9C1, EC 1.14.14.98
  protopine + reduced [NADPH--hemoprotein reductase] + O2 = 6-hydroxyprotopine + oxidized [NADPH--hemoprotein reductase] + H2O + H(+) [RHEA:22644] PMID:22421633
  Cofactors: heme
  Location: Endoplasmic reticulum membrane; Multi-pass membrane protein
  Evidence for the pathway: experimental (PMID:22421633)
Member: (S)-tetrahydroprotoberberine N-methyltransferase, gene TNMT, UniProt C3SBS8, EC 2.1.1.122
  (S)-stylopine + S-adenosyl-L-methionine = (S)-cis-N-methylstylopine + S-adenosyl-L-homocysteine [RHEA:75975] PMID:19624470
  (S)-tetrahydropalmatine + S-adenosyl-L-methionine = (S)-cis-N-methyltetrahydropalmatine + S-adenosyl-L-homocysteine [RHEA:76047] PMID:19624470
  (S)-canadine + S-adenosyl-L-methionine = (S)-cis-N-methylcanadine + S-adenosyl-L-homocysteine [RHEA:12805] PMID:19624470
  (S)-scoulerine + S-adenosyl-L-methionine = (S)-cis-N-methylscoulerine + S-adenosyl-L-homocysteine [RHEA:76051] PMID:19624470
  Location: Cytoplasm
  Function: N-methyltransferase with a broad substrate range, accepting protoberberine alkaloids (R,S)-stylopine, (R,S)-nandinine and (R,S)-tetrahydropalmatine, and to a lesser extent (R,S)-canadine, (R,S)-tetrahydrogroenlandicine (cheilanthifoline) and (S)-scoulerine.
  Evidence for the pathway: experimental (PMID:19624470)
